Rotenone (part 3 of 8)
Rattus norvegicus, Comparative Toxicogenomics Database, MeSH D012402

- [Rotenone co-treated with Bibenzyls] results in increased expression of HMOX1 protein (PMID 28245986)
- 1-((5-chloro-1H-indol-2-yl)carbonyl)-4-methylpiperazine inhibits the reaction [Rotenone results in increased expression of HRH4 mRNA] (PMID 30408497)
- ZLN005 inhibits the reaction [Rotenone results in decreased expression of HSF1 protein] (PMID 33515431)
- 7-methyl-5-(1-((3-(trifluoromethyl)phenyl)acetyl)-2,3-dihydro-1H-indol-5-yl)-7H-pyrrolo(2,3-d)pyrimidin-4-amine inhibits the reaction [Rotenone results in increased expression of HSPA5 protein] (PMID 33137417)
- dorsomorphin promotes the reaction [Rotenone results in increased expression of HSPA5 protein] (PMID 33137417)
- empagliflozin inhibits the reaction [Rotenone results in increased expression of HSPA5 protein] (PMID 35654124)
- repaglinide inhibits the reaction [Rotenone results in increased expression of HSPA5 protein] (PMID 36538285)
- Resveratrol inhibits the reaction [Rotenone results in increased expression of HSPA5 mRNA] (PMID 27016191)
- salubrinal inhibits the reaction [Rotenone results in increased expression of HSPA5 protein] (PMID 26446018)
- saxagliptin inhibits the reaction [Rotenone results in increased expression of ICAM1 protein] (PMID 25446674)
- nardosinone inhibits the reaction [Rotenone results in increased expression of IFNG protein] (PMID 35728354)
- nootkatone inhibits the reaction [Rotenone results in increased expression of IFNG protein] (PMID 35833337)
- troxerutin inhibits the reaction [Rotenone results in increased expression of IFNG protein] (PMID 32115830)
- Catechin inhibits the reaction [Rotenone results in increased expression of IKBKB mRNA] (PMID 35337893)
- Quercetin inhibits the reaction [Rotenone results in increased expression of IKBKB mRNA] (PMID 35337893)
- taxifolin inhibits the reaction [Rotenone results in increased expression of IKBKG mRNA] (PMID 35187747)
- Ursodeoxycholic Acid inhibits the reaction [Rotenone results in increased expression of IL10 protein] (PMID 25502462)
- 1-((5-chloro-1H-indol-2-yl)carbonyl)-4-methylpiperazine inhibits the reaction [Rotenone results in increased expression of IL1B mRNA] (PMID 30408497)
- 1-((5-chloro-1H-indol-2-yl)carbonyl)-4-methylpiperazine inhibits the reaction [Rotenone results in increased expression of IL1B protein] (PMID 30408497)
- 3-(2,4-dichloro-5-methoxyphenyl)-2-sulfanyl-4(3H)-quinazolinone inhibits the reaction [Rotenone results in increased expression of IL1B protein] (PMID 32088201)
- Agmatine inhibits the reaction [Rotenone results in increased expression of IL1B protein] (PMID 30001633)
- caryophyllene inhibits the reaction [Rotenone results in increased expression of IL1B protein] (PMID 27316720)
- Catechin inhibits the reaction [Rotenone results in increased expression of IL1B mRNA] (PMID 35337893)
- empagliflozin inhibits the reaction [Rotenone results in increased expression of IL1B protein] (PMID 35654124)
- montelukast inhibits the reaction [Rotenone results in increased expression of IL1B protein] (PMID 30222980)
- nardosinone inhibits the reaction [Rotenone results in increased expression of IL1B protein] (PMID 35728354)
- nootkatone inhibits the reaction [Rotenone results in increased expression of IL1B protein] (PMID 35833337)
- repaglinide inhibits the reaction [Rotenone results in increased expression of IL1B protein] (PMID 36538285)
- Resveratrol inhibits the reaction [Rotenone results in increased expression of IL1B protein] (PMID 27016191)
- Rotenone inhibits the reaction [IL1B protein results in increased abundance of 8-epi-prostaglandin F2alpha] (PMID 11530235)
- Rotenone inhibits the reaction [IL1B protein results in increased expression of NOS2 protein] (PMID 8662662)
- Rotenone inhibits the reaction [[IL1B protein results in increased expression of NOS2 protein] which results in increased chemical synthesis of Nitric Oxide] (PMID 11530235)
- Rotenone inhibits the reaction [IL1B protein results in increased expression of PTGS2 protein] (PMID 8662662)
- Rotenone inhibits the reaction [[IL1B protein results in increased expression of PTGS2 protein] which results in increased chemical synthesis of Dinoprostone] (PMID 11530235)
- taxifolin inhibits the reaction [Rotenone results in increased expression of IL1B mRNA] (PMID 35187747)
- Ursodeoxycholic Acid inhibits the reaction [Rotenone results in increased expression of IL1B protein] (PMID 25502462)
- 1-(1-acetyl-piperidine-4-yl)-3-adamantan-1-yl-urea inhibits the reaction [Rotenone results in increased expression of IL6 mRNA] (PMID 30472438)
- Apigenin inhibits the reaction [Rotenone results in increased expression of IL6 mRNA] (PMID 28389404)
- carbidopa, levodopa drug combination inhibits the reaction [Rotenone results in increased expression of IL6 protein] (PMID 34042043)
- caryophyllene inhibits the reaction [Rotenone results in increased expression of IL6 protein] (PMID 27316720)
- Curcumin inhibits the reaction [Rotenone results in increased expression of IL6 protein] (PMID 34042043)
- repaglinide inhibits the reaction [Rotenone results in increased expression of IL6 protein] (PMID 36538285)
- Roflumilast inhibits the reaction [Rotenone results in increased expression of IL6 protein] (PMID 36706892)
- vinpocetine inhibits the reaction [Rotenone results in increased expression of IL6 protein] (PMID 36965781)
- ZM 241385 inhibits the reaction [Rotenone results in increased expression of IL6 protein] (PMID 34042043)
- Rotenone promotes the reaction [Soot results in increased expression of ITGAM protein] (PMID 28283350)
- 1-(1-acetyl-piperidine-4-yl)-3-adamantan-1-yl-urea inhibits the reaction [Rotenone results in increased phosphorylation of JUN protein] (PMID 30472438)
- Curcumin analog inhibits the reaction [Rotenone results in increased phosphorylation of JUN protein] (PMID 27535828)
- [3-bromo-2-oxopropionic acid co-treated with Rotenone] results in decreased expression of KCNH2 protein (PMID 31585160)
- repaglinide inhibits the reaction [Rotenone results in decreased expression of KCNIP3 mRNA] (PMID 36538285)
- [3-bromo-2-oxopropionic acid co-treated with Rotenone] results in increased expression of KCNJ11 mRNA (PMID 31585160)
- [3-bromo-2-oxopropionic acid co-treated with Rotenone] results in increased expression of KCNJ11 protein (PMID 31585160)
- [3-bromo-2-oxopropionic acid co-treated with Rotenone] results in increased expression of KCNJ2 mRNA (PMID 31585160)
- [3-bromo-2-oxopropionic acid co-treated with Rotenone] results in increased expression of KCNJ2 protein (PMID 31585160)
- KCNJ4 protein results in decreased susceptibility to Rotenone (PMID 18619942)
- Tetradecanoylphorbol Acetate inhibits the reaction [KCNJ4 protein results in decreased susceptibility to Rotenone] (PMID 18619942)
- 2-(2-amino-3-methoxyphenyl)-4H-1-benzopyran-4-one inhibits the reaction [Aprepitant inhibits the reaction [Rotenone results in decreased expression of KLF4 protein]] (PMID 37224993)
- Aprepitant inhibits the reaction [Rotenone results in decreased expression of KLF4 protein] (PMID 37224993)
- [Folic Acid co-treated with Vitamin B 12] inhibits the reaction [Rotenone results in decreased expression of KYNU mRNA] (PMID 36553663)
- Catechin inhibits the reaction [Rotenone results in increased activity of LDHA protein] (PMID 35337893)
- nardosinone inhibits the reaction [Rotenone results in increased secretion of LDHA protein] (PMID 35728354)
- Quercetin inhibits the reaction [Rotenone results in increased activity of LDHA protein] (PMID 35337893)
- Catechin inhibits the reaction [Rotenone results in increased activity of MAOA protein] (PMID 35337893)
- Quercetin inhibits the reaction [Rotenone results in increased activity of MAOA protein] (PMID 35337893)
- Chloroquine inhibits the reaction [Venlafaxine Hydrochloride inhibits the reaction [Rotenone results in decreased lipidation of MAP1LC3B protein]] (PMID 35104487)
- Venlafaxine Hydrochloride inhibits the reaction [Rotenone results in decreased lipidation of MAP1LC3B protein] (PMID 35104487)
- [2-amino-4-phosphonobutyric acid results in increased activity of MAPK1 protein] which results in decreased susceptibility to Rotenone (PMID 16624952)
- troxerutin inhibits the reaction [Rotenone results in increased expression of MAPK1 protein] (PMID 32115830)
- Curcumin analog inhibits the reaction [Rotenone results in increased phosphorylation of MAPK10 protein] (PMID 27535828)
- asiaticoside inhibits the reaction [Rotenone results in decreased expression of MAPK14 protein] (PMID 28238857)
- [Levodopa co-treated with Rotenone] results in decreased expression of MAPK14 mRNA (PMID 28238857)
- [2-amino-4-phosphonobutyric acid results in increased activity of MAPK3 protein] which results in decreased susceptibility to Rotenone (PMID 16624952)
- nootkatone inhibits the reaction [Rotenone results in increased phosphorylation of MAPK3 protein] (PMID 35833337)
- troxerutin inhibits the reaction [Rotenone results in increased expression of MAPK3 protein] (PMID 32115830)
- 2-(2-amino-3-methoxyphenyl)-4H-1-benzopyran-4-one inhibits the reaction [Aprepitant inhibits the reaction [Rotenone results in decreased phosphorylation of MAPK7 protein]] (PMID 37224993)
- Aprepitant inhibits the reaction [Rotenone results in decreased phosphorylation of MAPK7 protein] (PMID 37224993)
- 1-(1-acetyl-piperidine-4-yl)-3-adamantan-1-yl-urea inhibits the reaction [Rotenone results in increased phosphorylation of MAPK8 protein] (PMID 30472438)
- 1-(1-acetyl-piperidine-4-yl)-3-adamantan-1-yl-urea inhibits the reaction [Rotenone results in increased phosphorylation of MAPK9 protein] (PMID 30472438)
- PQQ Cofactor inhibits the reaction [Rotenone results in decreased expression of MFN2 mRNA] (PMID 30240821)
- Resveratrol inhibits the reaction [Rotenone results in decreased expression of MFN2 mRNA] (PMID 26770656)
- Resveratrol inhibits the reaction [Rotenone results in decreased expression of MFN2 protein] (PMID 26770656)
- empagliflozin inhibits the reaction [Rotenone results in increased expression of MIR211 mRNA] (PMID 35654124)
- Resveratrol inhibits the reaction [Rotenone results in increased expression of MPO protein] (PMID 23593274)
- saxagliptin inhibits the reaction [Rotenone results in increased expression of MPO protein] (PMID 25446674)
- taxifolin inhibits the reaction [Rotenone results in increased activity of MPO protein] (PMID 35187747)
- [1-((5-chloro-1H-indol-2-yl)carbonyl)-4-methylpiperazine co-treated with Rotenone] results in increased expression of MRC1 mRNA (PMID 30408497)
- [asiaticoside co-treated with Rotenone] results in decreased expression of MTOR protein (PMID 28238857)
- dorsomorphin inhibits the reaction [Rotenone results in decreased phosphorylation of MTOR protein] (PMID 33137417)
- [Levodopa co-treated with Rotenone] results in increased expression of MTOR protein (PMID 28238857)
- MTOR protein inhibits the reaction [Rotenone results in increased abundance of Hydrogen Peroxide] (PMID 25304210)
- [Particulate Matter co-treated with Rotenone] results in increased expression of MTOR protein (PMID 33823232)
- [Rotenone results in increased abundance of Hydrogen Peroxide] inhibits the reaction [MTOR protein results in increased phosphorylation of RPS6KB1 protein] (PMID 25304210)
- Sirolimus inhibits the reaction [[Particulate Matter co-treated with Rotenone] results in increased expression of MTOR protein] (PMID 33823232)
- Edaravone inhibits the reaction [Rotenone results in decreased expression of NDUFS1 mRNA] (PMID 27108097)
- PQQ Cofactor inhibits the reaction [Rotenone results in decreased expression of NDUFS1 mRNA] (PMID 26276080, 27108097)
- PQQ Cofactor inhibits the reaction [Rotenone results in decreased expression of NDUFS2 mRNA] (PMID 26276080)
- PQQ Cofactor inhibits the reaction [Rotenone results in decreased expression of NDUFS3 mRNA] (PMID 26276080)
- Edaravone inhibits the reaction [Rotenone results in decreased expression of NDUFS4 mRNA] (PMID 27108097)
- PQQ Cofactor inhibits the reaction [Rotenone results in decreased expression of NDUFS4 mRNA] (PMID 26276080, 27108097)
- 1,2-bis(2-aminophenoxy)ethane-N,N,N',N'-tetraacetic acid inhibits the reaction [Rotenone results in decreased expression of NEFL mRNA] (PMID 31969611)
- 6-Cyano-7-nitroquinoxaline-2,3-dione inhibits the reaction [Rotenone results in decreased expression of NEFL mRNA] (PMID 31969611)
- 6-hydroxy-2,5,7,8-tetramethylchroman-2-carboxylic acid inhibits the reaction [Rotenone results in decreased expression of NEFL mRNA] (PMID 31969611)
- Acetylcysteine inhibits the reaction [Rotenone results in decreased expression of NEFL mRNA] (PMID 31969611)
- benzamil inhibits the reaction [Rotenone results in decreased expression of NEFL mRNA] (PMID 31969611)
- Biological Products inhibits the reaction [Rotenone results in decreased expression of NEFL mRNA] (PMID 31969611)
- Dizocilpine Maleate inhibits the reaction [Rotenone results in decreased expression of NEFL mRNA] (PMID 31969611)
- idebenone inhibits the reaction [Rotenone results in decreased expression of NEFL mRNA] (PMID 31969611)
- kurtoxin promotes the reaction [Rotenone results in decreased expression of NEFL mRNA] (PMID 31969611)
- lomerizine inhibits the reaction [Rotenone results in decreased expression of NEFL mRNA] (PMID 31969611)
- Memantine inhibits the reaction [Rotenone results in decreased expression of NEFL mRNA] (PMID 31969611)
- Nicardipine inhibits the reaction [Rotenone results in decreased expression of NEFL mRNA] (PMID 31969611)
- nilvadipine inhibits the reaction [Rotenone results in decreased expression of NEFL mRNA] (PMID 31969611)
- Trifluoperazine inhibits the reaction [Rotenone results in decreased expression of NEFL mRNA] (PMID 31969611)
- 1,3-dihydro-1-(1-((4-(6-phenyl-1H-imidazo(4,5-g)quinoxalin-7-yl)phenyl)methyl)-4-piperidinyl)-2H-benzimidazol-2-one affects the reaction [[Rotenone co-treated with Bibenzyls] affects the localization of NFE2L2 protein] (PMID 28245986)
- 1-trifluoromethoxyphenyl-3-(1-propionylpiperidine-4-yl)urea inhibits the reaction [[Docosahexaenoic Acids co-treated with Rotenone] results in increased expression of NFE2L2 protein] (PMID 33279658)
- 2-(2-amino-3-methoxyphenyl)-4H-1-benzopyran-4-one inhibits the reaction [Aprepitant inhibits the reaction [Rotenone results in decreased expression of NFE2L2 protein]] (PMID 37224993)
- Aprepitant inhibits the reaction [Rotenone results in decreased expression of NFE2L2 protein] (PMID 37224993)
- [Bibenzyls co-treated with Rotenone] affects the localization of NFE2L2 protein (PMID 27180985)
- [Docosahexaenoic Acids co-treated with Rotenone] results in increased expression of NFE2L2 protein (PMID 33279658)
- PARK7 protein affects the reaction [[Rotenone co-treated with Bibenzyls] affects the localization of NFE2L2 protein] (PMID 28245986)
- Resveratrol inhibits the reaction [Rotenone results in increased activity of NFE2L2 protein] (PMID 27016191)
- [Roflumilast co-treated with Rotenone] results in increased expression of and results in increased localization of NFE2L2 protein (PMID 37105514)
- [Rotenone co-treated with Bibenzyls] affects the localization of and results in increased expression of NFE2L2 protein (PMID 28245986)
- saxagliptin inhibits the reaction [Rotenone results in increased expression of NFE2L2 protein] (PMID 25446674)
- Apigenin inhibits the reaction [Rotenone results in increased expression of NFKB1 mRNA] (PMID 28389404)
- Catechin inhibits the reaction [Rotenone results in increased expression of NFKB1 mRNA] (PMID 35337893)
- Quercetin inhibits the reaction [Rotenone results in increased expression of NFKB1 mRNA] (PMID 35337893)
- taxifolin inhibits the reaction [Rotenone results in increased expression of NFKB1 mRNA] (PMID 35187747)
- Ursodeoxycholic Acid inhibits the reaction [Rotenone results in increased expression of NFKB1 mRNA] (PMID 25502462)
- asiaticoside inhibits the reaction [Rotenone results in decreased expression of NGF protein] (PMID 28238857)
- echinacoside inhibits the reaction [Rotenone results in decreased expression of NGF protein] (PMID 23189969)
- Levodopa inhibits the reaction [Rotenone results in decreased expression of NGF protein] (PMID 28238857)
- Roflumilast inhibits the reaction [Rotenone results in decreased expression of NGF protein] (PMID 36706892)
- staurosporine aglycone inhibits the reaction [echinacoside inhibits the reaction [Rotenone results in decreased expression of NGF protein]] (PMID 23189969)
- 3-(2,4-dichloro-5-methoxyphenyl)-2-sulfanyl-4(3H)-quinazolinone inhibits the reaction [Rotenone results in increased expression of NLRP3 protein] (PMID 32088201)
- NNAT protein results in decreased susceptibility to Rotenone (PMID 12101027)
- 3-(2,4-dichloro-5-methoxyphenyl)-2-sulfanyl-4(3H)-quinazolinone inhibits the reaction [Rotenone results in increased expression of NOS2 protein] (PMID 32088201)
- 5-hydroxydecanoic acid inhibits the reaction [Diazoxide inhibits the reaction [Rotenone results in increased activity of NOS2 protein]] (PMID 15795934, 15927086)
- 5-hydroxydecanoic acid inhibits the reaction [Diazoxide inhibits the reaction [Rotenone results in increased expression of NOS2 mRNA]] (PMID 15795934, 15927086)
- 5-hydroxydecanoic acid inhibits the reaction [N-(1-methylethyl)-1,1,2-trimethylpropylamine inhibits the reaction [Rotenone results in increased activity of NOS2 protein]] (PMID 15795934, 15927086)
- 5-hydroxydecanoic acid inhibits the reaction [N-(1-methylethyl)-1,1,2-trimethylpropylamine inhibits the reaction [Rotenone results in increased expression of NOS2 mRNA]] (PMID 15795934, 15927086)
- Apigenin inhibits the reaction [Rotenone results in increased expression of NOS2 mRNA] (PMID 28389404)
- Curcumin analog inhibits the reaction [Rotenone results in increased expression of NOS2 mRNA] (PMID 27535828)
- Diazoxide inhibits the reaction [Rotenone results in increased activity of NOS2 protein] (PMID 15795934, 15927086)
- Diazoxide inhibits the reaction [Rotenone results in increased expression of NOS2 mRNA] (PMID 15795934, 15927086)
- N-(1-methylethyl)-1,1,2-trimethylpropylamine inhibits the reaction [Rotenone results in increased activity of NOS2 protein] (PMID 15795934, 15927086)
- N-(1-methylethyl)-1,1,2-trimethylpropylamine inhibits the reaction [Rotenone results in increased expression of NOS2 mRNA] (PMID 15795934, 15927086)
- Nitrites inhibits the reaction [[TNF protein results in increased activity of NOS2 protein] which results in increased chemical synthesis of Rotenone] (PMID 7532384)
- Resveratrol inhibits the reaction [Rotenone results in increased expression of NOS2 mRNA] (PMID 23593274)
- Rotenone inhibits the reaction [TNF protein results in increased expression of NOS2 mRNA] (PMID 7532384)
- Rotenone inhibits the reaction [TNF protein results in increased expression of NOS2 protein] (PMID 7532384)
- saxagliptin inhibits the reaction [Rotenone results in increased expression of NOS2 protein] (PMID 25446674)
- [lipopolysaccharide, Escherichia coli O111 B4 co-treated with Rotenone] results in decreased expression of NPAS2 mRNA (PMID 30328585)
- [Bibenzyls co-treated with Rotenone] results in increased expression of NQO1 mRNA (PMID 27180985)
- [Bibenzyls co-treated with Rotenone] results in increased expression of NQO1 protein (PMID 27180985)
- Curcumin analog inhibits the reaction [Rotenone results in decreased expression of NQO1 mRNA] (PMID 27535828)
- [lipopolysaccharide, Escherichia coli O111 B4 co-treated with Rotenone] results in decreased expression of NR1D1 mRNA (PMID 30328585)
- [lipopolysaccharide, Escherichia coli O111 B4 co-treated with Rotenone] results in decreased expression of NR1D1 protein (PMID 30328585)
- Dabigatran inhibits the reaction [Rotenone results in decreased expression of NR4A2 mRNA] (PMID 28585189)
- Lithium Chloride inhibits the reaction [Rotenone results in decreased expression of NR4A2 protein] (PMID 27045591)
- echinacoside inhibits the reaction [Rotenone results in decreased phosphorylation of NTRK1 protein] (PMID 23189969)
- echinacoside inhibits the reaction [Rotenone results in decreased phosphorylation of NTRK2 protein] (PMID 23189969)
- Resveratrol inhibits the reaction [Rotenone results in decreased expression of OPA1 mRNA] (PMID 26770656)
- Resveratrol inhibits the reaction [Rotenone results in decreased expression of OPA1 protein] (PMID 26770656)
- Resveratrol promotes the reaction [Rotenone results in decreased expression of OPA1 mRNA] (PMID 26770656)
- Acetylcysteine inhibits the reaction [Rotenone promotes the reaction [Adenosine Triphosphate results in increased activity of P2RX2 protein]] (PMID 19793987)
- Rotenone promotes the reaction [Adenosine Triphosphate results in increased activity of P2RX2 protein] (PMID 19793987)
- Bibenzyls inhibits the reaction [Rotenone results in decreased expression of PARK7 protein] (PMID 28245986)
- PARK7 protein results in decreased susceptibility to Rotenone (PMID 22898350)
- Ellagic Acid inhibits the reaction [Rotenone results in increased cleavage of PARP1 protein] (PMID 25247703)
- [Rotenone results in increased abundance of Hydrogen Peroxide] which results in increased cleavage of PARP1 protein (PMID 25304210)
- Roflumilast inhibits the reaction [Rotenone results in increased activity of PDE4A protein] (PMID 36706892)
- Ellagic Acid inhibits the reaction [Rotenone results in increased nitrosation of and results in decreased activity of PDIA2 protein] (PMID 25247703)
- Rotenone results in increased nitrosation of and results in decreased activity of PDIA2 protein (PMID 25247703)
- asiaticoside inhibits the reaction [Rotenone results in decreased expression of PDPK1 mRNA] (PMID 28238857)
- asiaticoside inhibits the reaction [Rotenone results in decreased expression of PDPK1 protein] (PMID 28238857)
- [Levodopa co-treated with Rotenone] results in decreased expression of PDPK1 mRNA (PMID 28238857)
- [Levodopa co-treated with Rotenone] results in decreased expression of PDPK1 protein (PMID 28238857)
- asiaticoside inhibits the reaction [Rotenone results in increased expression of PEBP1 mRNA] (PMID 28238857)
- [Levodopa co-treated with Rotenone] results in decreased expression of PEBP1 mRNA (PMID 28238857)
- [lipopolysaccharide, Escherichia coli O111 B4 co-treated with Rotenone] results in decreased expression of PER1 mRNA (PMID 30328585)
- Melatonin affects the reaction [Rotenone affects the expression of PER1 mRNA] (PMID 25430725)
- Melatonin affects the reaction [Rotenone affects the expression of PER2 mRNA] (PMID 25430725)
- nootkatone inhibits the reaction [Rotenone results in decreased phosphorylation of PIK3R1 protein] (PMID 35833337)
- nootkatone inhibits the reaction [Rotenone results in decreased phosphorylation of PIK3R3 protein] (PMID 35833337)
- asiaticoside inhibits the reaction [Rotenone results in decreased expression of PIK3R6 mRNA] (PMID 28238857)
- [Rotenone co-treated with Levodopa] results in decreased expression of PIK3R6 mRNA (PMID 28238857)
- [Particulate Matter co-treated with Rotenone] results in decreased expression of PINK1 protein (PMID 33823232)
- repaglinide inhibits the reaction [Rotenone results in decreased expression of PINK1 mRNA] (PMID 36538285)
- Sirolimus inhibits the reaction [[Particulate Matter co-treated with Rotenone] results in decreased expression of PINK1 protein] (PMID 33823232)
- PLSCR3 protein affects the reaction [Rotenone affects the localization of Cardiolipins] (PMID 24036476)
- ZLN005 inhibits the reaction [Rotenone results in decreased expression of POLG protein] (PMID 33515431)
- Edaravone inhibits the reaction [Rotenone results in decreased expression of PPARGC1A mRNA] (PMID 30240821)
- Histone Deacetylase Inhibitors inhibits the reaction [icariin inhibits the reaction [Rotenone results in decreased expression of PPARGC1A protein]] (PMID 31251943)
- icariin inhibits the reaction [Rotenone results in decreased expression of PPARGC1A protein] (PMID 31251943)
- PQQ Cofactor inhibits the reaction [Rotenone results in decreased expression of PPARGC1A mRNA] (PMID 30240821)
- PQQ Cofactor inhibits the reaction [Rotenone results in decreased expression of PPARGC1A protein] (PMID 30240821)
- PQQ Cofactor promotes the reaction [Rotenone results in increased expression of PPARGC1A mRNA] (PMID 25843018)
- Resveratrol inhibits the reaction [Rotenone results in decreased expression of PPARGC1A mRNA] (PMID 26770656)
- Resveratrol inhibits the reaction [Rotenone results in decreased expression of PPARGC1A protein] (PMID 26770656)
- Roflumilast inhibits the reaction [Rotenone results in increased expression of PPP1CC protein] (PMID 36706892)
- Roflumilast inhibits the reaction [Rotenone results in decreased phosphorylation of PPP1R1B protein] (PMID 36706892)
- Roflumilast inhibits the reaction [Rotenone results in decreased expression of PRKACA protein] (PMID 36706892)
- Chloroquine inhibits the reaction [Venlafaxine Hydrochloride inhibits the reaction [Rotenone results in decreased expression of PRKN protein]] (PMID 35104487)
- [Particulate Matter co-treated with Rotenone] results in decreased expression of PRKN protein (PMID 33823232)
- Sirolimus inhibits the reaction [[Particulate Matter co-treated with Rotenone] results in decreased expression of PRKN protein] (PMID 33823232)
- Venlafaxine Hydrochloride inhibits the reaction [Rotenone results in decreased expression of PRKN protein] (PMID 35104487)
- 1-(1-acetyl-piperidine-4-yl)-3-adamantan-1-yl-urea inhibits the reaction [Rotenone results in increased expression of PTGS1 mRNA] (PMID 30472438)
- 1-(1-acetyl-piperidine-4-yl)-3-adamantan-1-yl-urea inhibits the reaction [Rotenone results in increased expression of PTGS2 mRNA] (PMID 30472438)
- N-(1-methylethyl)-1,1,2-trimethylpropylamine inhibits the reaction [Rotenone results in increased expression of PTGS2 mRNA] (PMID 17356569)
- nardosinone inhibits the reaction [Rotenone results in increased expression of PTGS2 protein] (PMID 35728354)
- nootkatone inhibits the reaction [Rotenone results in increased expression of PTGS2 protein] (PMID 35833337)
- Resveratrol inhibits the reaction [Rotenone results in increased expression of PTGS2 mRNA] (PMID 23593274)
- Dabigatran inhibits the reaction [Rotenone results in decreased expression of RCOR2 mRNA] (PMID 28585189)
- 3-(2,4-dichloro-5-methoxyphenyl)-2-sulfanyl-4(3H)-quinazolinone inhibits the reaction [Rotenone affects the localization of RELA protein] (PMID 32088201)
- montelukast inhibits the reaction [Rotenone results in increased expression of RELA protein] (PMID 30222980)
- Roflumilast inhibits the reaction [Rotenone results in increased expression of RELA protein] (PMID 36706892)
- saxagliptin inhibits the reaction [Rotenone results in increased expression of RELA protein] (PMID 25446674)
- Dabigatran inhibits the reaction [Rotenone results in decreased expression of RET protein] (PMID 28585189)
- RHOA protein results in decreased susceptibility to Rotenone (PMID 22223485)
- RPS6KB1 protein inhibits the reaction [Rotenone results in increased abundance of Hydrogen Peroxide] (PMID 25304210)
- SACS protein affects the susceptibility to Rotenone (PMID 35053415)
- Histone Deacetylase Inhibitors inhibits the reaction [icariin inhibits the reaction [Rotenone results in decreased expression of SIRT3 protein]] (PMID 31251943)
- icariin inhibits the reaction [Rotenone results in decreased expression of SIRT3 protein] (PMID 31251943)
- asiaticoside inhibits the reaction [Rotenone results in decreased expression of SLC18A2 mRNA] (PMID 28238857)
- Dabigatran inhibits the reaction [Rotenone results in decreased expression of SLC18A2 mRNA] (PMID 28585189)
- PQQ Cofactor inhibits the reaction [Rotenone results in decreased expression of SLC18A2 protein] (PMID 26276080)
- lipopolysaccharide, E coli O55-B5 promotes the reaction [Rotenone results in increased expression of SLC6A3 protein] (PMID 23567316)
- Melatonin inhibits the reaction [Rotenone results in decreased expression of SLC6A3 protein] (PMID 18289173)
- Nomifensine inhibits the reaction [Rotenone results in decreased expression of SLC6A3 protein] (PMID 18289173)
- Rotenone promotes the reaction [lipopolysaccharide, E coli O55-B5 results in increased expression of SLC6A3 protein] (PMID 23567316)
- 1,2-bis(2-aminophenoxy)ethane-N,N,N',N'-tetraacetic acid inhibits the reaction [Rotenone results in increased expression of and results in increased phosphorylation of SNCA protein] (PMID 25433145)
- 2-(2-amino-3-methoxyphenyl)-4H-1-benzopyran-4-one inhibits the reaction [Aprepitant inhibits the reaction [Rotenone results in increased phosphorylation of SNCA protein]] (PMID 37224993)
- Apigenin inhibits the reaction [Rotenone results in increased expression of SNCA protein] (PMID 28389404)
- Aprepitant inhibits the reaction [Rotenone results in increased phosphorylation of SNCA protein] (PMID 37224993)
- Dabigatran inhibits the reaction [Rotenone results in increased expression of SNCA mRNA] (PMID 28585189)
- empagliflozin inhibits the reaction [Rotenone results in increased expression of SNCA protein] (PMID 35654124)
- Lithium inhibits the reaction [Rotenone results in increased expression of and results in increased phosphorylation of SNCA protein] (PMID 25433145)
- Melatonin inhibits the reaction [Rotenone results in increased expression of SNCA protein] (PMID 18289173)
